Ortholog: phosphatidylinositol alpha 1,6-mannosyltransferase
KEGG ortholog K12583
Symbol: mgtA
EC: 2.4.1.-

Functional classification:
KEGG Orthology (KO) > Brite Hierarchies > Protein families: metabolism > Glycosyltransferases
Glycosyltransferases > Glycan extension > Glycolipid

Genes in model organisms:
Mycobacterium tuberculosis H37Rv: mgtA

Cross-references:
COG: COG0438
CAZy: GT4

References:
Schaeffer ML et al. The pimB gene of Mycobacterium tuberculosis encodes a mannosyltransferase involved in lipoarabinomannan biosynthesis. J Biol Chem 274:31625-31 (1999) PMID:10531370
